Organism: Phaeodactylum tricornutum (strain CCAP 1055/1)

Sub-pathway: AMP from IMP
Step 1 of 2: Adenylosuccinate synthetase, gene PHATRDRAFT_26256, UniProt B7FUM7, EC 6.3.4.4
  IMP + L-aspartate + GTP = N(6)-(1,2-dicarboxyethyl)-AMP + GDP + phosphate + 2 H(+) [RHEA:15753]
  Cofactors: Mg(2+)
  Location: Cytoplasm
  Evidence for the pathway: by sequence model

Pathway: AMP biosynthesis via de novo pathway (purine metabolism) in Phaeodactylum tricornutum (strain CCAP 1055/1).
